# TGFbR1 (transforming growth factor beta receptor 1)

Organism: Homo sapiens
Source: Phospho.ELM

Substrates and sites (1):
- SMAD2 (SMAD family member 2): S464; S465; S467
